Urea
Sus scrofa, Comparative Toxicogenomics Database, MeSH D014508

Interactions in context:
- GH1 protein inhibits the reaction [Lipopolysaccharides results in increased abundance of Urea] (PMID 9185964)

Effects on cell and tissue processes:
- [Ammonia results in decreased urate metabolic process] which results in increased abundance of Urea, in Serum (PMID 34389318)
